MNXR147253: (S)-2-hydroxy-acid:oxygen 2-oxidoreductase

Reaction: a 2-oxo acid + H2O2 (MNXM732620) = a (2S)-2-hydroxycarboxylate (MNXM732790) + O2 (MNXM735438)
Not balanced or not checked.
EC numbers: 1.1.3.15 ((S)-2-hydroxy-acid oxidase)

The same reaction in each source database:
- KEGG R01341 ((S)-2-hydroxy-acid:oxygen 2-oxidoreductase): (S)-2-Hydroxyacid + Oxygen <=> 2-Oxo acid + Hydrogen peroxide
- MetaCyc S-2-HYDROXY-ACID-OXIDASE-RXN: dioxygen + an (S)-2-hydroxycarboxylate => hydrogen peroxide + a 2-oxo carboxylate
